Organism: Homo sapiens
EC: 1.3.1.21

Reactions catalysed
7-Dehydrodesmosterol + NADP => Desmosterol + Hydrogen Ion + NADPH
7-Dehydrocholesterol + NADPH + Hydrogen Ion => Cholesterol + NADP

Function
Production of cholesterol by reduction of C7-C8 double bond of 7-dehydrocholesterol (7-DHC).

Enzyme or complex: 7-Dehydrodesmosterol reductase (7-dehydrocholesterol reductase, DHCR7, UniProt Q9UBM7)